L-isoleucine biosynthesis in Saccharolobus islandicus (strain M.16.4 / Kamchatka #3) (Sulfolobus islandicus)

Class: Amino-acid biosynthesis

Sub-pathway: L-isoleucine from 2-oxobutanoate
Step 2 of 4: Ketol-acid reductoisomerase (NADP(+)), gene ilvC (M164_1552), UniProt C4KHT9, EC 1.1.1.86
  (2R)-2,3-dihydroxy-3-methylbutanoate + NADP(+) = (2S)-2-acetolactate + NADPH + H(+) [RHEA:22068]
  (2R,3R)-2,3-dihydroxy-3-methylpentanoate + NADP(+) = (S)-2-ethyl-2-hydroxy-3-oxobutanoate + NADPH + H(+) [RHEA:13493]
  Cofactors: Mg(2+)
  Function: Involved in the biosynthesis of branched-chain amino acids (BCAA). Catalyzes an alkyl-migration followed by a ketol-acid reduction of (S)-2-acetolactate (S2AL) to yield (R)-2,3-dihydroxy-isovalerate. In the isomerase reaction, S2AL is rearranged via a Mg-dependent methyl migration to produce 3-hydroxy-3-methyl-2-ketobutyrate (HMKB). In the reductase reaction, this 2-ketoacid undergoes a metal-dependent reduction by NADPH to yield (R)-2,3-dihydroxy-isovalerate.
  Evidence for the pathway: by sequence model
Step 3 of 4: Dihydroxy-acid dehydratase, gene ilvD (M164_2258), UniProt C4KKJ8, EC 4.2.1.9
  (2R)-2,3-dihydroxy-3-methylbutanoate => 3-methyl-2-oxobutanoate + H2O [RHEA:24809]
  (2R,3R)-2,3-dihydroxy-3-methylpentanoate => (S)-3-methyl-2-oxopentanoate + H2O [RHEA:27694]
  Cofactors: [2Fe-2S] cluster, Mg(2+)
  Function: Functions in the biosynthesis of branched-chain amino acids. Catalyzes the dehydration of (2R,3R)-2,3-dihydroxy-3-methylpentanoate (2,3-dihydroxy-3-methylvalerate) into 2-oxo-3-methylpentanoate (2-oxo-3-methylvalerate) and of (2R)-2,3-dihydroxy-3-methylbutanoate (2,3-dihydroxyisovalerate) into 2-oxo-3-methylbutanoate (2-oxoisovalerate), the penultimate precursor to L-isoleucine and L-valine, respectively.
  Evidence for the pathway: by sequence model
